Organism: Homo sapiens

Regulation collected from pathway and interaction resources:
- CEBPB (CCAAT/enhancer-binding protein beta) regulates transcription of [this gene product] [PAZAR; PMID 15755877]
- FOSB+JUN complex induces transcription of [this gene product] [ExTRI, NTNU.Curated; PMID 22644487]
- FOSB+JUNB complex induces transcription of [this gene product] [ExTRI, NTNU.Curated; PMID 22644487]
- FOSB+JUND complex induces transcription of [this gene product] [ExTRI, NTNU.Curated; PMID 22644487]
- FOSL1+JUN complex induces transcription of [this gene product] [ExTRI, NTNU.Curated; PMID 22644487]
- FOSL1+JUNB complex induces transcription of [this gene product] [ExTRI, NTNU.Curated; PMID 22644487]
- FOSL1+JUND complex induces transcription of [this gene product] [ExTRI, NTNU.Curated; PMID 22644487]
- FOSL2+JUN complex induces transcription of [this gene product] [ExTRI, NTNU.Curated; PMID 22644487]
- FOSL2+JUNB complex induces transcription of [this gene product] [ExTRI, NTNU.Curated; PMID 22644487]
- FOSL2+JUND complex induces transcription of [this gene product] [ExTRI, NTNU.Curated; PMID 22644487]
- FOS+JUN complex induces transcription of [this gene product] [ExTRI, NTNU.Curated; PMID 22644487]
- FOS+JUNB complex induces transcription of [this gene product] [ExTRI, NTNU.Curated; PMID 22644487]
- FOS+JUND complex induces transcription of [this gene product] [ExTRI, NTNU.Curated; PMID 22644487]
- JUN complex induces transcription of [this gene product] [ExTRI, NTNU.Curated; PMID 22644487]
- JUN (Transcription factor Jun) induces transcription of [this gene product] [ExTRI, NTNU.Curated; PMID 22644487]
- JUNB complex induces transcription of [this gene product] [ExTRI, NTNU.Curated; PMID 22644487]
- JUNB+JUND complex induces transcription of [this gene product] [ExTRI, NTNU.Curated; PMID 22644487]
- JUND complex induces transcription of [this gene product] [ExTRI, NTNU.Curated; PMID 22644487]
- JUN+JUNB complex induces transcription of [this gene product] [ExTRI, NTNU.Curated; PMID 22644487]
- JUN+JUND complex induces transcription of [this gene product] [ExTRI, NTNU.Curated; PMID 22644487]
- POU1F1 (Pituitary-specific positive transcription factor 1) induces transcription of [this gene product] [ExTRI, NTNU.Curated; PMID 15157741]
- PPARG (Peroxisome proliferator-activated receptor gamma) induces transcription of [this gene product] [ExTRI, NTNU.Curated; PMID 15157741]
- SP1 (Transcription factor Sp1) induces transcription of [this gene product] [ExTRI, GEREDB, NTNU.Curated; PMID 15157741]

Intercellular roles and location: ecm, extracellular, intracellular, ligand, secreted

Target: C1QTNF3
Identifier: Q9BXJ4
Protein name: Complement C1q tumor necrosis factor-related protein 3